CYFIP1 (cytoplasmic FMR1 interacting protein 1)
Signalling relations curated in SPIKE. Organism: Homo sapiens.

Interacts with: FMR1 (Y2H) [PMID 11438699]; ABI1 (IP) [PMID 15048123]; GAS7 [PMID 16055720]; RAC1 (IP) [PMID 16189514]